Reaction: 0.167 Lipoteichoic acid content (MNXM12128) + 1.25e-05 Minor teichoic acid (acetylgalactosamine glucose phosphate, n=30) (MNXM5305) + 0.000168 Peptidoglycan polymer (n subunits) (MNXM7630) + 1.44e-05 glycerol teichoic acid (n=45), linked, D-ala substituted (MNXM8673) + 1.07e-05 glycerol teichoic acid (n=45), linked, glucose substituted (MNXM8674) + 1.99e-05 glycerol teichoic acid (n=45), linked, unsubstituted (MNXM8675) = Gram positive cell wall (MNXM18269) + 0.000213 Peptidoglycan polymer (n-1 subunits) (MNXM5258)
Not balanced or not checked.

The same reaction in each source database:
- ModelSEED: 1.25e-05 tcam + 0.000168 Peptidoglycan polymer (n subunits) + 1.99e-05 glycerol teichoic acid (n=45), linked, unsubstituted + 1.44e-05 glycerol teichoic acid (n=45), linked, D-ala substituted + 1.07e-05 glycerol teichoic acid (n=45), linked, glucose substituted + 0.167 Lipoteichoic acid content = 0.000213 Peptidoglycan polymer (n-1 subunits) + Gram positive cell wall

Names: Gram positive cell wall biosynthesis

Source identifiers: ModelSEED rxn11923
MetaNetX MNXR144759
